CPD-84 (cpd28787) in ModelSEED biochemistry

formula C6H11O6PS, charge 0, mass 242.183

Formed in:
- methylthioribulose-1-phosphate <=> CPD-84 (rxn30756)
Consumed in:
- CPD-84 <=> 2 H+ + 2-Hydroxy-3-keto-5-methylthiopentenyl-1-phosphate (rxn39097)